# cis-muuroladiene synthase
KEGG ortholog K15809
Symbol: MXPSS1
EC: 4.2.3.67

Reactions catalysed:
trans,trans-Farnesyl diphosphate <=> cis-Muurola-3,5-diene + Diphosphate (R09626)

Pathways:
Sesquiterpenoid and triterpenoid biosynthesis (map00909)
